tRNA(Pro) (cpd11920) in ModelSEED biochemistry

formula C10H12N5O3R, charge 0, mass 251.0

KEGG C01649; BiGG trnapro

Formed in:
- 4.2 ATP + 0.05 L-Lysyl-tRNA + 0.13 L-Alanyl-tRNA + 0.07 L-Leucyl-tRNA + 0.03 L-Arginyl-tRNA + 0.04 Gln-tRNA(Gln) + 0.2 Glycyl-tRNA(Gly) + 0.02 L-Methionyl-tRNA + 0.04 L-Seryl-tRNA(Ser) + 0.08 L-Valyl-tRNA(Val) + 0.04 L-Prolyl-tRNA(Pro) + 0.02 L-Tyrosyl-tRNA(Tyr) + 0.04 L-Aspartyl-tRNA(Asp) + 0.04 L-Glutamyl-tRNA-Glu + 0.01 L-Histidyl-tRNA(His) + 0.05 L-Threonyl-tRNA(Thr) + 0.02 L-Cysteinyl-tRNA(Cys) + 0.05 L-Isoleucyl-tRNA(Ile) + 0.04 Asn-tRNA(Asn) + 0.02 L-Phenylalanyl-tRNA(Phe) + 0.01 L-Tryptophanyl-tRNA(Trp) <=> 4.2 ADP + 4.2 Phosphate + 0.0988 Protein + 0.02 tRNA(Tyr) + 0.13 tRNA(Ala) + 0.03 tRNA(Arg) + 0.04 tRNA(Asn) + 0.04 tRNA(Asp) + 0.02 tRNA(Cys) + 0.04 tRNA(Gln) + 0.04 tRNA-Glu + 0.2 tRNA(Gly) + 0.01 tRNA(His) + 0.05 tRNA(Ile) + 0.07 tRNA(Leu) + 0.05 tRNA(Lys) + 0.02 tRNA(Met) + 0.02 tRNA(Phe) + 0.04 tRNA(Pro) + 0.04 tRNA(Ser) + 0.05 tRNA(Thr) + 0.01 tRNA(Trp) + 0.08 tRNA(Val) (rxn12192)
- 19974 H2O + 19944 GTP + 1083 L-Alanyl-tRNA + 777 L-Leucyl-tRNA + 449 L-Arginyl-tRNA + 524 Gln-tRNA(Gln) + 934 Glycyl-tRNA(Gly) + 257 L-Methionyl-tRNA + 598 L-Seryl-tRNA(Ser) + 596 L-Valyl-tRNA(Val) + 436 L-Prolyl-tRNA(Pro) + 253 L-Tyrosyl-tRNA(Tyr) + 660 L-Aspartyl-tRNA(Asp) + 612 L-Glutamyl-tRNA-Glu + 177 L-Histidyl-tRNA(His) + 566 L-Threonyl-tRNA(Thr) + 107 L-Cysteinyl-tRNA(Cys) + 506 L-Isoleucyl-tRNA(Ile) + 507 Asn-tRNA(Asn) + 330 L-Phenylalanyl-tRNA(Phe) + 125 L-Tryptophanyl-tRNA(Trp) + 505 L-Lysine-tRNA (Lys) <=> 19944 Phosphate + 19944 GDP + 28346 H+ + 253 tRNA(Tyr) + 1083 tRNA(Ala) + 449 tRNA(Arg) + 507 tRNA(Asn) + 660 tRNA(Asp) + 107 tRNA(Cys) + 524 tRNA(Gln) + 612 tRNA-Glu + 934 tRNA(Gly) + 177 tRNA(His) + 506 tRNA(Ile) + 777 tRNA(Leu) + 505 tRNA(Lys) + 257 tRNA(Met) + 330 tRNA(Phe) + 436 tRNA(Pro) + 598 tRNA(Ser) + 566 tRNA(Thr) + 125 tRNA(Trp) + 596 tRNA(Val) + protein for shewanella MR-1 (aerobic growth) (rxn13742)
- L-Prolyl-tRNA(Pro) <=> tRNA(Pro) + L-Proline_biomass (rxn31126)
- L-Prolyl-tRNA(Pro) <=> tRNA(Pro) + C00148_biomass (rxn31618)
- H2O + L-cysteinyl-tRNA(Pro) <=> H+ + L-Cysteine + tRNA(Pro) (rxn49678)
Consumed in:
- ATP + L-Proline + tRNA(Pro) <=> PPi + AMP + 2 H+ + L-Prolyl-tRNA(Pro) (rxn06445, EC 6.1.1.15)
- ATP [inside] + L-Proline [outside] + tRNA(Pro) [outside] <=> PPi [inside] + AMP [inside] + 2 H+ [inside] + L-Prolyl-tRNA(Pro) [outside] (rxn13179)